increased platelet surface TLR9 expression
Key event 1900, AOP-Wiki

Level of organisation: Cellular

Part of:
- Dysregulated prolonged Toll Like Receptor 9 (TLR9) activation leading to Multi Organ Failure involving Acute Respiratory Distress Syndrome (ARDS) (AOP 377, as key event)